EC 1.1.1.267: 1-deoxy-D-xylulose-5-phosphate reductoisomerase (BRENDA) (part 3 of 7)
Reaction: 2-C-methyl-D-erythritol 4-phosphate + NADP+ = 1-deoxy-D-xylulose 5-phosphate + NADPH + H+
Inhibitors (-) in Mycobacterium tuberculosis: [3-[acetyl(hydroxy)amino]-1-(2-cyanophenyl)propyl]phosphonic acid (30% inhibition at 0.1 mM) [Andaloussi 2011]; [3-[acetyl(hydroxy)amino]-1-(2-methylphenyl)propyl]phosphonic acid (55% inhibition at 0.1 mM) [Andaloussi 2011]; [3-[acetyl(hydroxy)amino]-1-[2-(2-hydroxyethyl)phenyl]propyl]phosphonic acid (35% inhibition at 0.1 mM) [Andaloussi 2011]; [3-[acetyl(hydroxy)amino]-1-[2-(hydroxymethyl)phenyl]propyl]phosphonic acid (36% inhibition at 0.1 mM) [Andaloussi 2011]; [3-[acetyl(hydroxy)amino]-1-[2-(methoxymethyl)phenyl]propyl]phosphonic acid (30% inhibition at 0.1 mM) [Andaloussi 2011]; [3-[acetyl(hydroxy)amino]-1-[2-(pyridin-3-yl)phenyl]propyl]phosphonic acid (20% inhibition at 0.1 mM) [Andaloussi 2011]; [3-[acetyl(hydroxy)amino]-1-[2-(thiophen-2-yl)phenyl]propyl]phosphonic acid (30% inhibition at 0.1 mM) [Andaloussi 2011]; use of the Dxr-fosmidomycin cocrystal structure to design bisubstrate ligands to bind to both the 1-deoxy-D-xylulose-5-phosphate and NADPH sites [San Jose 2013]; [3-[hydroxy(3-phenylpropanoyl)amino]propyl]phosphonic acid (compound binds to Dxr via a non-bisubstrate mechanism. The diethyl ester of [3-[hydroxy(3-phenylpropanoyl)amino]propyl]phosphonic acid inhibits Mycobacterium tuberculosis growth) [San Jose 2013]; 1,3,5-tris(4-hydroxyphenyl)-4-propyl-1H-pyrazole (i.e. PPT, lead molecule as inhibitor of IspC) [Haymond 2018]; 13-methyl-[1,3]benzodioxolo[5,6-c]-1,3-dioxolo[4,5-i]phenanthridinium chloride (i.e. sanguinarine chloride, lead molecule as inhibitor of IspC) [Haymond 2018]; 3'-[(8-cinnamoyl-5,7-dihydroxy-2,2-dimethyl-2H-1-benzopyran-6-yl)methyl]-2',4',6'-trihydroxy-5'-methylacetophenone (i.e. rottlerin, lead molecule as inhibitor of IspC) [Haymond 2018]; 3-(3,5-dibromo-4-hydroxybenzylidine-5-iodo-1,3-dihydro-indol-2-one) (i.e. GW5074, lead molecule as inhibitor of IspC) [Haymond 2018]; catechin [Haymond 2018]; EDTA [Haymond 2018]; the methyl erythritol phosphate (MEP) pathway represents an attractive series of targets for antibiotic design, considering each enzyme of the pathway is both essential and has no human homologues. MEP pathway inhibitors (collectively called MEPicides) are most often rationally designed on the fosmidomycin scaffold, balancing target specificity with bioavailability. Pilot scale high-throughput screening (HTS) campaign against the first and second committed steps in the pathway, catalyzed by DXP reductoisomerase (IspC) and MEP cytidylyltransferase (IspD), using compounds present in the commercially available LOPAC1280 library as well as in an in-house natural product extract library. Analysis of mechanism of inhibition, most compounds function through aggregation. The method is useful for quickly screening a chemical library, while effectively identifying false positive compounds associated with assay constraints and aggregation. Screening using Yersinia pestis subsp. A1122, Mycobacterium tuberculosis, and Francisella tularensis subsp. novicida strain Utah 112, overview. Inhibition is attenuated in the presence of Triton X-100 for all inhibitors except sanguinarine chloride and suramin hexasodium [Haymond 2018]
Inhibitors (-) in Mycobacterium tuberculosis: quercetin [Haymond 2018]; quercetin 3-beta-D-glucoside [Haymond 2018]; quercetin 3-D-galactoside [Haymond 2018]; quercitrin [Haymond 2018]; suramin hexasodium [Haymond 2018]; 2-[acetyl(hydroxy)amino]ethyl phosphate [Kesharwani 2021]; 2-[formyl(hydroxy)amino]ethyl phosphate [Kesharwani 2021]; fosmidomycin (a natural product, which forms a chelate with the active site divalent metal ion (Mg2+/Mn2+) through its hydroxamate metal-binding group. Competitive versus 1-deoxy-D-xylulose 5-phosphate, uncompetitive versus NADPH) [Kesharwani 2021]; FR-900098 [Kesharwani 2021]; non-hydroxamate inhibitors of 1-deoxy-D-xylulose 5-phosphate reductoisomerase (DXR), docking study, structure-activity analysis, overview [Kesharwani 2021]; [(3,4-dichlorophenyl)([2-[hydroxy(methyl)amino]-2-oxoethyl]sulfanyl)methyl]phosphonic acid [Kesharwani 2021]; [1-(3,4-dichlorophenyl)-3-[formyl(hydroxy)amino]propyl]phosphonic acid (conformation of inhibitor within the MtDXR active site (PDB ID 2Y1D)) [Kesharwani 2021]; [2-(1-hydroxy-6-oxo-1,6-dihydropyridin-2-yl)ethyl]phosphonic acid [Kesharwani 2021]; [2-(3-hydroxy-4-methylphenyl)ethyl]phosphonic acid [Kesharwani 2021]; [2-[acetyl(hydroxy)amino]ethyl]phosphonic acid (74% inhibition at 0.1 mM) [Kesharwani 2021]; [4-[acetyl(hydroxy)amino]butyl]phosphonic acid (80% inhibition at 0.1 mM) [Kesharwani 2021]
Ki in Mycobacterium tuberculosis: 1.1 mM for 1-deoxy-D-xylulose 5-phosphate (pH 7.9, 30°C, recombinant His-tagged enzyme) [Dhiman 2005]; 0.000014 mM for fosmidomycin (mutant W203Y, pH 7.5, 25°C) [Kholodar 2014]; 0.00006 mM for fosmidomycin (mutant W203F, pH 7.5, 25°C) [Kholodar 2014]; 0.000093 mM for fosmidomycin (wild-type, pH 7.5, 25°C) [Kholodar 2014]
IC50 in Mycobacterium tuberculosis: 0.00031 mM for fosmidomycin (IC50: 310 nM for the forward reaction, 0.0027 mM for the reverse reaction, Gram positive bacteria, including Mycobacterium tuberculosis, are resistant against the antibiotic fosmidomycin, which is an inhibitor of the enzyme from most gram-negative bacteri) [Dhiman 2005]; 0.0027 mM for fosmidomycin (IC50: 310 nM for the forward reaction, 0.0027 mM for the reverse reaction, Gram positive bacteria, including Mycobacterium tuberculosis, are resistant against the antibiotic fosmidomycin, which is an inhibitor of the enzyme from most gram-negative bacteri) [Dhiman 2005]; 0.00008 mM for fosmidomycin (pH 7.5, 22°C) [Henriksson 2007, Andaloussi 2011]; 0.000054 mM for fosmidomycin (pH 7.5, 25°C, recombinant enzyme) [Humnabadkar 2011]; 0.00015 mM for 3-(N-hydroxyformamido)-1-(3,4-dichlorophenyl)propylphosphonic acid (pH 7,5, 22°C) [Andaloussi 2011]; 0.00016 mM for FR900098 (pH 7.5, 22°C) [Andaloussi 2011]; 0.0007 mM for 3-(N-hydroxyacetamido)-1-(3,4-dichlorophenyl)propylphosphonic acid (pH 7,5, 22°C) [Andaloussi 2011]; 0.0056 mM for 3-(N-hydroxyformamido)-1-(2-bromophenyl)propylphosphonic acid (pH 7,5, 22°C) [Andaloussi 2011]; 0.0074 mM for (3-(N-hydroxyacetamido)-1-phenyl)propylphosphonic acid (pH 7,5, 22°C) [Andaloussi 2011]; 0.022 mM for ethyl hydrogen [3-[acetyl(hydroxy)amino]-1-(3,4-dichlorophenyl)propyl]phosphonate (pH 7,5, 22°C) [Andaloussi 2011]; 0.038 mM for ethyl hydrogen [1-(3,4-dichlorophenyl)-3-[formyl(hydroxy)amino]propyl]phosphonate (pH 7,5, 22°C) [Andaloussi 2011]; 0.1 mM for diethyl (1-(3,4-dichlorophenyl)-3-(N-hydroxyformamido)propyl)phosphonate (above, pH 7,5, 22°C) [Andaloussi 2011]; 0.1 mM for diethyl (1-(3,4-dichlorophenyl)-3-(N-hydroxyacetamido)propyl)phosphonate (above, pH 7,5, 22°C) [Andaloussi 2011]; 0.15 mM for [3-[acetyl(hydroxy)amino]-1-[2-(2-hydroxyethyl)phenyl]propyl]phosphonic acid (pH 7,5, 22°C) [Andaloussi 2011]; 0.205 mM for [3-[acetyl(hydroxy)amino]-1-(2-methylphenyl)propyl]phosphonic acid (pH 7,5, 22°C) [Andaloussi 2011]; 0.21 mM for [3-[acetyl(hydroxy)amino]-1-(2-bromophenyl)propyl]phosphonic acid (pH 7,5, 22°C) [Andaloussi 2011]; 0.465 mM for [3-[acetyl(hydroxy)amino]-1-[2-(hydroxymethyl)phenyl]propyl]phosphonic acid (pH 7,5, 22°C) [Andaloussi 2011]; 0.0178 mM for [3-[hydroxy(3-phenylpropanoyl)amino]propyl]phosphonic acid (pH not specified in the publication, temperature not specified in the publication) [San Jose 2013]; 0.0000092 mM for [(3,4-dichlorophenyl)([2-[hydroxy(methyl)amino]-2-oxoethyl]sulfanyl)methyl]phosphonic acid (pH and temperature not specified in the publication) [Kesharwani 2021]
IC50 in Mycobacterium tuberculosis: 0.00008 mM for fosmidomycin (pH and temperature not specified in the publication) [Kesharwani 2021]; 0.00016 mM for FR-900098 (pH and temperature not specified in the publication) [Kesharwani 2021]; 0.000279 mM for 2-[acetyl(hydroxy)amino]ethyl phosphate (pH and temperature not specified in the publication) [Kesharwani 2021]; 0.0021 mM for 2-[formyl(hydroxy)amino]ethyl phosphate (pH and temperature not specified in the publication) [Kesharwani 2021]; 0.041 mM for [2-(3-hydroxy-4-methylphenyl)ethyl]phosphonic acid (pH and temperature not specified in the publication) [Kesharwani 2021]; 0.053 mM for [2-(1-hydroxy-6-oxo-1,6-dihydropyridin-2-yl)ethyl]phosphonic acid (pH and temperature not specified in the publication) [Kesharwani 2021]
KM in Mycobacterium tuberculosis: 0.0004 mM for NADPH (presence of Co2+, pH 7.5, 25°C) [Argyrou 2004]; 0.0033 mM for NADPH (presence of Mn2+, pH 7.5, 25°C) [Argyrou 2004]; 0.004 mM for 1-deoxy-D-xylulose-5-phosphate (cosubstrate NADPH, presence of Co2+, pH 7.5, 25°C) [Argyrou 2004]; 0.005 mM for NADPH (presence of Mg2+, pH 7.5, 25°C) [Argyrou 2004]; 0.042 mM for 1-deoxy-D-xylulose-5-phosphate (cosubstrate NADPH, presence of Mg2+, pH 7.5, 25°C) [Argyrou 2004]; 0.042 mM for methyl-D-erythritol-4-phosphate (presence of Mg2+, pH 7.5, 25°C) [Argyrou 2004]; 0.05 mM for 1-deoxy-D-xylulose-5-phosphate (cosubstrate NADH, presence of Co2+, pH 7.5, 25°C) [Argyrou 2004]; 0.05 mM for NADH (presence of Co2+, pH 7.5, 25°C) [Argyrou 2004]; 0.1 mM for 1-deoxy-D-xylulose-5-phosphate (cosubstrate NADPH, presence of Mn2+, pH 7.5, 25°C) [Argyrou 2004]; 0.17 mM for NADP+ (presence of Mg2+, pH 7.5, 25°C) [Argyrou 2004]; 0.21 mM for 1-deoxy-D-xylulose-5-phosphate (cosubstrate NADH, presence of Mg2+, pH 7.5, 25°C) [Argyrou 2004]; 0.24 mM for 1-deoxy-D-xylulose-5-phosphate (cosubstrate NADH, presence of Mn2+, pH 7.5, 25°C) [Argyrou 2004]; 0.26 mM for NADH (presence of Mn2+, pH 7.5, 25°C) [Argyrou 2004]; 0.41 mM for NADH (presence of Mg2+, pH 7.5, 25°C) [Argyrou 2004]; 0.0072 mM for NADPH [Henriksson 2006]; 0.34 mM for 1-deoxy-D-xylulose 5-phosphate [Henriksson 2006]; 0.0297 mM for NADPH (pH 7.9, 30°C, recombinant His-tagged enzyme) [Dhiman 2005]; 0.0471 mM for 1-deoxy-D-xylulose 5-phosphate (pH 7.9, 30°C, recombinant His-tagged enzyme) [Dhiman 2005]; 0.174 mM for 2-C-methyl-D-erythritol 4-phosphate (pH 7.9, 30°C, recombinant His-tagged enzyme) [Dhiman 2005]; 0.561 mM for NADP+ (pH 7.9, 30°C, recombinant His-tagged enzyme) [Dhiman 2005]; transient kinetics and kinetic mechanism, stopped-flow fluorescence measurements, overview. Kinetics of pre-steady-state reactions and steady-state kinetics, comparison of simulated and experimental values, burst kinetics model for pre-steady-state kinetics [Liu 2012]; 0.0098 mM for NADPH (pH 7.5, 25°C, recombinant enzyme, with substrate 1-deoxy-D-xylulose 5-phosphate) [Liu 2012, Kholodar 2013]; 0.084 mM for 2-C-methyl-D-erythritol 4-phosphate (pH 7.5, 25°C, recombinant enzyme) [Liu 2012]; 0.115 mM for 1-deoxy-D-xylulose 5-phosphate (pH 7.5, 25°C, recombinant enzyme) [Liu 2012, Kholodar 2013]; 0.42 mM for NADP+ (pH 7.5, 25°C, recombinant enzyme, with substrate 1-deoxy-D-xylulose 5-phosphate) [Liu 2012]; 53 mM for 1-deoxy-L-erythrulose (pH 7.5, 25°C, recombinant enzyme in absence or presence of phosphite dianion) [Kholodar 2013]
KM in Mycobacterium tuberculosis: 0.01 mM for NADPH (pH 7.5, 25°C, recombinant enzyme) [Humnabadkar 2011]; 0.137 mM for 1-deoxy-D-xylulose 5-phosphate (wild-type, pH 7.5, 25°C) [Kholodar 2014]; 0.39 mM for 1-deoxy-D-xylulose 5-phosphate (mutant W203Y, pH 7.5, 25°C) [Kholodar 2014]; 1.015 mM for 1-deoxy-D-xylulose 5-phosphate (mutant W203F, pH 7.5, 25°C) [Kholodar 2014]
kcat in Mycobacterium tuberculosis: 5.3 s-1 for NADPH [Henriksson 2006]; 5.3 s-1 for 1-deoxy-D-xylulose 5-phosphate [Henriksson 2006]; 0.95 s-1 for 2-C-methyl-D-erythritol 4-phosphate (pH 7.5, 25°C, recombinant enzyme) [Liu 2012]; 0.95 s-1 for NADP+ (pH 7.5, 25°C, recombinant enzyme, with substrate 1-deoxy-D-xylulose 5-phosphate) [Liu 2012]; 5.25 s-1 for NADPH (pH 7.5, 25°C, recombinant enzyme) [Liu 2012]; 5.25 s-1 for 1-deoxy-D-xylulose 5-phosphate (pH 7.5, 25°C, recombinant enzyme) [Liu 2012, Kholodar 2013]; 0.00086 s-1 for 1-deoxy-L-erythrulose (pH 7.5, 25°C, recombinant enzyme in presence of phosphite dianion) [Kholodar 2013]; 0.00155 s-1 for 1-deoxy-L-erythrulose (pH 7.5, 25°C, recombinant enzyme in absence of phosphite dianion) [Kholodar 2013]; 1.59 s-1 for 1-deoxy-D-xylulose 5-phosphate (mutant W203F, pH 7.5, 25°C) [Kholodar 2014]; 3.54 s-1 for 1-deoxy-D-xylulose 5-phosphate (mutant W203Y, pH 7.5, 25°C) [Kholodar 2014]; 4.2 s-1 for 1-deoxy-D-xylulose 5-phosphate (wild-type, pH 7.5, 25°C) [Kholodar 2014]
kcat/KM in Mycobacterium tuberculosis: 5.7 mM-1 s-1 for NADP+ (pH 7.5, 25°C, recombinant enzyme, with substrate 1-deoxy-D-xylulose 5-phosphate) [Liu 2012]; 11.3 mM-1 s-1 for 2-C-methyl-D-erythritol 4-phosphate (pH 7.5, 25°C, recombinant enzyme) [Liu 2012]; 46 mM-1 s-1 for 1-deoxy-D-xylulose 5-phosphate (pH 7.5, 25°C, recombinant enzyme) [Liu 2012, Kholodar 2013]; 540 mM-1 s-1 for NADPH (pH 7.5, 25°C, recombinant enzyme, with substrate 1-deoxy-D-xylulose 5-phosphate) [Liu 2012]; 0.0000292 mM-1 s-1 for 1-deoxy-L-erythrulose (pH 7.5, 25°C, recombinant enzyme in absence of phosphite dianion) [Kholodar 2013]; 0.000163 mM-1 s-1 for 1-deoxy-L-erythrulose (pH 7.5, 25°C, recombinant enzyme in presence of phosphite dianion) [Kholodar 2013]; 1.46 mM-1 s-1 for 1-deoxy-D-xylulose 5-phosphate (mutant W203F, pH 7.5, 25°C) [Kholodar 2014]; 9.1 mM-1 s-1 for 1-deoxy-D-xylulose 5-phosphate (mutant W203Y, pH 7.5, 25°C) [Kholodar 2014]; 31 mM-1 s-1 for 1-deoxy-D-xylulose 5-phosphate (wild-type, pH 7.5, 25°C) [Kholodar 2014]
Function in Mycobacterium tuberculosis: metabolism (1-deoxy-D-xylulose-5-phosphate, DXP, reductoisomerase catalyzes the first committed step in the 2-C-methyl-D-erythritol 4-phosphate pathway involving a skeletal rearrangement of DXP via a retroaldol/aldol process followed by reduction by NADPH to yield 2-C-methyl-D-erythritol 4-phosphate) [Kholodar 2013]; role of the nonreacting phosphorylmethyl group in catalysis, overview [Kholodar 2013]; metabolism (the enzyme catalyzes the first comitted step in the methyl erythritol phosphate (MEP) pathway) [Haymond 2018]; malfunction (DXR is essential for the survival of the pathogen, and its inhibition leads to the antitubercular action) [Kesharwani 2021]; metabolism (1-deoxy-D-xylulose-5-phosphate reductoisomerase (DXR) catalyzes the second step of the nonmevalonate (or MEP) pathway that functions in several organisms and plants for the synthesis of isoprenoids) [Kesharwani 2021]; physiological function (DXR is essential for the survival of multiple pathogenic bacteria/parasites, including those that cause tuberculosis and malaria in humans) [Kesharwani 2021]
Localisation in Mycobacterium tuberculosis: cytosol [Dhiman 2005]
Variants in Mycobacterium tuberculosis: removal of C-terminal 18 amino acid residues has no effect on enzyme activity, affinity for substrates or sensitivity to isotopic probes [Argyrou 2004]; D151N/E222Q (loss of catalytic ability, loss of binding of Mn2+. Crystallization data) [Henriksson 2007]; construction of an N-terminal His6-tagged enzyme variant comprising the first 389 of 413 residues, the mutant is more stable and kinetically similar to the wild-type enzyme [Liu 2012]; W203A (complete loss of activity) [Kholodar 2014]; W203F (turnover is largely limited by product release for the wild-type enzyme, chemistry is significantly more rate-limiting for mutants W203F and W203Y. Mutant is more sensitive to fosmidomycin than wild-type. Mutation strongly tips the entropy-enthalpy balance of total binding energy) [Kholodar 2014]; W203G (complete loss of activity) [Kholodar 2014]; W203Y (turnover is largely limited by product release for the wild-type enzyme, chemistry is significantly more rate-limiting for mutants W203F and W203Y. Mutant is more sensitive to fosmidomycin than wild-type. Mutation strongly tips the entropy-enthalpy balance of total binding energy) [Kholodar 2014]
Subunits in Mycobacterium tuberculosis: dimer (enzyme crystal structure, the dimer interface is created by interactions between the catalytic and connecting regions of each subunit, a sulfate is bound at the expected site of the phosphate moiety of the sugar substrate, molecular replacement structure analysis and comparison, overview) [Henriksson 2006]; x * 45000, recombinant His-tagged enzyme, SDS-PAGE [Dhiman 2005]; dimer (2 * 41700, calculated and crystallization data) [Henriksson 2007]
Molecular weight in Mycobacterium tuberculosis: 45000 Da (x * 45000, recombinant His-tagged enzyme, SDS-PAGE) [Dhiman 2005]; 41700 Da (2 * 41700, calculated and crystallization data) [Henriksson 2007]
pH optimum in Mycobacterium tuberculosis: 7.5 (assay at) [Henriksson 2006, Liu 2012, Kholodar 2013, Humnabadkar 2011, Andaloussi 2011]; 7.5-7.9 (forward and reverse reaction) [Dhiman 2005]; 7.8 (assay at) [Haymond 2018]
pH range in Mycobacterium tuberculosis: 5-9 [Dhiman 2005]
Temperature optimum in Mycobacterium tuberculosis: 22 °C (assay at) [Henriksson 2006, Andaloussi 2011]; 30 °C (assay at) [Dhiman 2005]; 25 °C (assay at) [Liu 2012, Kholodar 2013, Humnabadkar 2011]; 37 °C (assay at) [Haymond 2018]
Storage in Mycobacterium tuberculosis: -20°C, 50% glycerol, fully active for over 12 months [Argyrou 2004]; 4°C, half-life about 3 days [Argyrou 2004]
Crystal structure in Mycobacterium tuberculosis: purified recombinant His-tagged enzyme with inhibitor fosmidomycin, microbatch method, sitting drops mixed from 0.001 ml of protein solution, containing 5 mg/ml protein in 150 mM NaCl and 20 mM TrisHCl pH 7.5, and 0.001 ml of crystallization buffer, containing 40% ethylene glycol, 2 mM MgSO4, 20 mM DTT, 0.2 mM EDTA and 100 mM acetate pH 5.0, streak-seeded immediately with a horse hair, 4 weeks, stabilization prior to flash-cooling in reservoir solution complemented with additional 10% ethylene glycol and 1 mM fosmidomycin, X-ray diffraction structure determination and analysis at 1.9 A resolution, molecular replacement [Henriksson 2006]; wild-type and mutant D151N/E222Q in various complexes with Mn2+, NADPH, and inhibotr fosmidomycin. Asymmetric unit corresponds to biological homodimer. Crystal contacts stabilize an open active site in the B molecule, the A molecule displays closed conformation [Henriksson 2007]; MtDXR in complex with fosmidomycin alone or additionally with inhibitor 3-(N-hydroxyacetamido)-1-(3,4-dichlorophenyl)propylphosphonic acid or inhibitor 3-(N-hydroxyformamido)-1-(3,4-dichlorophenyl)propylphosphonic acid and NADPH, from 25% w/v PEG 3350, 0.2 M ammonium sulfate, and 0.1 M Bis-Tris, pH 5.7-5.9, a cryosolution consists of the screening solution and 25% glycerol, 75 mM NaCl including DMSO, dithiothreitol, cofactors Mn2+ and NADPH, and ligands, i.e. compounds 3-(N-hydroxyformamido)-1-(3,4-dichlorophenyl)propylphosphonic acid and 3-(N-hydroxyacetamido)-1-(3,4-dichlorophenyl)propylphosphonic acid, X-ray diffraction structure determination and analysis [Andaloussi 2011]
Cloning in Mycobacterium tuberculosis: gene Rv2870c, expression of His-tagged enzyme in Escherichia coli strain BL21 [Henriksson 2006]; gene ispC, subcloning in Escherichia coli strain DH5alpha, expression of His-tagged enzyme in Escherichia coli strain BL21(DE3), Rv2870c complements an inactivated chromosomal copy of IspC in Salmonella enterica, and the complemented strain is sensitive to fosmidomycin [Dhiman 2005]; expression in Escherichia coli [Henriksson 2007]; into vector pQE30, ligation mixture electroporated into Escherichia coli XL1-Blue cells, giving the recombinant strains XL1-pQEispCMyco and M15-pQEispCMyco [Lauw 2008]; expression of an N-terminal His6-tagged enzyme variant comprising the first 389 of 413 residues [Liu 2012]; recombinant expression [Kholodar 2013]; gene Rv2870c, expression of His-tagged enzyme in Escherichia coli strain BL21(DE3) [Humnabadkar 2011]; gene dxr, recombinant expression of tagged enzyme in Escherichia coli strain BL21 Codon Plus (DE3)-RIL [Haymond 2018]
Purification in Mycobacterium tuberculosis: recombinant enzyme [Argyrou 2004, Kholodar 2013]; recombinant His-tagged enzyme from Escherichia coli strain BL21 by metal ion affinity chromatography, and gel filtration, to 98% purity [Henriksson 2006]; recombinant His-tagged enzyme from Escherichia coli strain BL21(DE3) by nickel affinity chromatography and desalting gel filtration [Dhiman 2005]; recombinant His-tagged enzyme from Escherichia coli strain BL21(DE3) by nickel affinity chromatography to over 90% purity [Humnabadkar 2011]; recombinant tagged enzyme from Escherichia coli strain BL21 Codon Plus (DE3)-RIL by metal affinity chromatography and ultrafiltration [Haymond 2018]
Application in Mycobacterium tuberculosis: drug development (the enzyme is an excellent drug target in a number of pathogenic organisms) [Henriksson 2006]; drug development (because the enzyme is absent in humans, DXR is a target for drug discovery) [Liu 2012]; drug development (the methyl erythritol phosphate (MEP) pathway represents an attractive series of targets for antibiotic design, considering each enzyme of the pathway is both essential and has no human homologues, including enzymes DXP reductoisomerase (IspC) and MEP cytidylyltransferase (IspD)) [Haymond 2018]; drug development (enzyme DXR is an antimicrobial target) [Kesharwani 2021]
Names used in Mycobacterium tuberculosis: DXR [Henriksson 2006, Lauw 2008, Liu 2012, Kholodar 2013, Humnabadkar 2011, Andaloussi 2011, San Jose 2013, Haymond 2018, Kesharwani 2021]; Rv2870c [Henriksson 2006, Dhiman 2005]; IspC [Dhiman 2005, Lauw 2008, Haymond 2018]; 2C-methyl-D-erythritol-4-phosphate synthase [Lauw 2008]; 1-deoxy-D-xylulose-5-phosphate reductoisomerase [Liu 2012]; DXP reductoisomerase [Liu 2012, Kholodar 2013, Haymond 2018]; 1-deoxy-D-xylulose 5-phosphate reductoisomerase [Humnabadkar 2011, Andaloussi 2011, Kesharwani 2021]; MtbIspC [Haymond 2018]; MtDXR [Kesharwani 2021]

Protein in Plasmodium falciparum: studied in [Wiesner 2000, Giessmann 2008, Umeda 2010, Bodill 2013]; DXR (O96693) [Singh 2006, Xue 2013]; DXR (O96693) (clinical isolates) [Tahar 2007]; DXR (Q8IKG4) [Goble 2010, Kesharwani 2021, Sharma 2020, Wadood 2017]
Reaction and mechanism in Plasmodium falciparum: 2-C-methyl-D-erythritol 4-phosphate + NADP+ = 1-deoxy-D-xylulose 5-phosphate + NADPH + H+ (highly conserved active site structure, active site residues Asp157, Glu159, and Glu241, residue His219 is essential for placing the substrate in the active site for optimal catalysis) [Singh 2006]
Natural substrates and products in Plasmodium falciparum: 1-deoxy-D-xylulose 5-phosphate + NADPH + H+ => 2-C-methyl-D-erythritol 4-phosphate + NADP+ [Wiesner 2000]; 1-deoxy-D-xylulose 5-phosphate + NADPH + H+ -> 2-C-methyl-D-erythritol 4-phosphate + NADP+ (second step of the deoxyxylulose 5-phosphate/methylerythritol 4-phosphate pathway with end product isopentenylphosphate, overview) [Singh 2006]; 1-deoxy-D-xylulose 5-phosphate + NADPH + H+ -> 2-C-methyl-D-erythritol 4-phosphate + NADP+ [Xue 2013, Kesharwani 2021, Sharma 2020, Wadood 2017]
Substrates and products in Plasmodium falciparum: 1-deoxy-D-xylulose 5-phosphate + NADPH + H+ -> 2-C-methyl-D-erythritol 4-phosphate + NADP+ [Singh 2006, Giessmann 2008]
Cofactors in Plasmodium falciparum: NADPH (NADPH has a vital role in tight binding of the inhibitor fosmidomycin within the enzyme active site) [Singh 2006]; NADPH [Giessmann 2008, Xue 2013, Kesharwani 2021, Sharma 2020, Wadood 2017]; NADP+ [Kesharwani 2021, Sharma 2020, Wadood 2017]
Metals and ions in Plasmodium falciparum: Mg2+ (the enzyme requires divalent metal ions) [Singh 2006]; Mn2+ (the enzyme requires divalent metal ions) [Singh 2006]; Mg2+ (activates, can substitute for Mg2+) [Xue 2013]; Mn2+ (required, activates) [Xue 2013]; Mg2+ (required) [Bodill 2013]; Mg2+ (active site divalent metal ion) [Kesharwani 2021]; Mn2+ (active site divalent metal ion) [Kesharwani 2021]; Mn2+ (required) [Sharma 2020]
Inhibitors (-) in Plasmodium falciparum: fosmidomycin (a natural antibiotic from Streptomyces lavendulae, a specific, mixed type inhibitor, the N-formyl-N-hydroxy amino headgroup of fosmidomycin coordinates Mg2+ ion forming an octahedral complex with active site residues Asp157, Glu159, and Glu241 and a critical binding site water molecule, residue His219 is essential for placing fosmidomycin in the active site for optimal catalysis, mechanism, overview, NADPH has a vital role in tight binding of the inhibitor within the enzyme active site) [Singh 2006]; FR900098 [Singh 2006]; design and development of inhibitors, structure and docking modeling, overview [Singh 2006]; Chloroquine [Tahar 2007]; fosmidomycin (analysis of parasite growth in infected cultured erythrocytes. 50% growth inhibition at about 301 nM) [Tahar 2007]; FR900098 (analysis of parasite growth in infected cultured erythrocytes. 50% growth inhibition at about 118 nM) [Tahar 2007]; pyrimethamine [Tahar 2007]; 3-(hydroxy([(2-phenylbutanoyl)amino]acetyl)amino)propylphosphonic acid [Giessmann 2008]; 3-(hydroxy([(3-methylbutanoyl)amino]acetyl)amino)propylphosphonic acid [Giessmann 2008]; 3-(hydroxy([(4-phenoxybutanoyl)amino]acetyl)amino)propylphosphonic acid [Giessmann 2008]; 3-(hydroxy([(4-phenylbutanoyl)amino]acetyl)amino)propylphosphonic acid [Giessmann 2008]; 3-[(([(3,4-dimethoxyphenyl)acetyl]amino)acetyl)(hydroxy)amino]propylphosphonic acid [Giessmann 2008]; 3-[([(cyclopropylcarbonyl)amino]acetyl)(hydroxy)amino]propylphosphonic acid [Giessmann 2008]; 3-[hydroxy(([3-(trifluoromethoxy)benzoyl]amino)acetyl)amino]propylphosphonic acid [Giessmann 2008]; 3-[hydroxy(([4-(1H-indol-3-yl)butanoyl]amino)acetyl)amino]propylphosphonic acid [Giessmann 2008]; fosmidomycin [Giessmann 2008, Xue 2013]; FR-900098 (fosmidomycin homologue) [Giessmann 2008]; pyridine-containing fosmidomycin derivative inhibitor design and development using quantitative structure?activity relationship and crystallographic studies, synthesis, overview [Xue 2013]; [3-[acetyl(hydroxy)amino]-1-(pyridin-3-yl)propyl]phosphonic acid [Xue 2013]; [3-[acetyl(hydroxy)amino]-1-(pyridin-4-yl)propyl]phosphonic acid [Xue 2013]; [3-[acetyl(hydroxy)amino]-1-phenylpropyl]phosphonic acid [Xue 2013]; [3-[formyl(hydroxy)amino]-1-(pyridin-3-yl)propyl]phosphonic acid [Xue 2013]; [3-[formyl(hydroxy)amino]-1-(pyridin-4-yl)propyl]phosphonic acid [Xue 2013]; [3-[formyl(hydroxy)amino]-1-phenylpropyl]phosphonic acid [Xue 2013]; (4-[[3-(hydroxymethyl)phenyl]amino]-4-oxobutyl)phosphonic acid [Bodill 2013]
Inhibitors (-) in Plasmodium falciparum: diethyl (2-[[3-(hydroxymethyl)phenyl]amino]-2-oxoethyl)phosphonate [Bodill 2013]; diethyl [2-[(3-cyanophenyl)amino]-2-oxoethyl]phosphonate [Bodill 2013]; diethyl [2-[(3-hydroxyphenyl)amino]-2-oxoethyl]phosphonate [Bodill 2013]; fosmidomycin (a natural product isolated from Streptomyces lavendulae) [Bodill 2013]; FR900098 (an acetyl analogue of fosmidomycin) [Bodill 2013]; inhibitory potencies of a series of aryl- and heteroarylcarbamoylphosphonic acids, their diethyl esters and disodium salts as analogues of the potent DXR inhibitor fosmidomycin, effects of the carboxamide N-substituents and the length of the methylene linker, in silico docking studies, saturation transfer difference NMR spectroscopy and enzyme inhibition assays, overview. Molecular modelling and simulated docking studies. No or poor inhibition by diethyl [3-[(3-hydroxyphenyl)amino]-3-oxopropyl]phosphonate, diethyl [2-[(3-methoxyphenyl)amino]-2-oxoethyl]phosphonate, diethyl [3-[(3-methoxyphenyl)amino]-3-oxopropyl]phosphonate, diethyl [2-[(3-bromophenyl)amino]-2-oxoethyl]phosphonate, diethyl (3-[[3-(hydroxymethyl)phenyl]amino]-3-oxopropyl)phosphonate, [4-[(3-methoxyphenyl)amino]-4-oxobutyl]phosphonic acid, and [2-[(3-cyanophenyl)amino]-2-oxoethyl]phosphonic acid [Bodill 2013]; [2-[(3-bromophenyl)amino]-2-oxoethyl]phosphonic acid [Bodill 2013]; [2-[(3-hydroxyphenyl)amino]-2-oxoethyl]phosphonic acid [Bodill 2013]; [2-[(3-methoxyphenyl)amino]-2-oxoethyl]phosphonic acid [Bodill 2013]; [4-[(3-bromophenyl)amino]-4-oxobutyl]phosphonic acid [Bodill 2013]; [4-[(3-hydroxyphenyl)amino]-4-oxobutyl]phosphonic acid [Bodill 2013]; ([[acetyl(hydroxy)amino]methoxy]methyl)phosphonic acid [Kesharwani 2021]; ([[formyl(hydroxy)amino]methoxy]methyl)phosphonic acid [Kesharwani 2021]; diethyl [2-(3-hydroxyanilino)-2-oxoethyl]phosphonate (45.2% inhibition at 0.25 mM) [Kesharwani 2021]; diethyl [2-[3-(hydroxymethyl)anilino]-2-oxoethyl]phosphonate (40.7% inhibition at 0.25 mM) [Kesharwani 2021]; fosmidomycin (a natural product, which forms a chelate with the active site divalent metal ion (Mg2+/Mn2+) through its hydroxamate metal-binding group. Competitive versus 1-deoxy-D-xylulose 5-phosphate, uncompetitive versus NADPH. No or poor inhibition by diethyl [3-[3-(hydroxymethyl)anilino]-3-oxopropyl]phosphonate, diethyl [3-(3-hydroxyanilino)-3-oxopropyl]phosphonate, and [3-(3-methoxyanilino)-3-oxopropyl]phosphonic acid) [Kesharwani 2021]; FR-900098 [Kesharwani 2021]; non-hydroxamate inhibitors of 1-deoxy-D-xylulose 5-phosphate reductoisomerase (DXR), docking study, structure-activity analysis, overview [Kesharwani 2021]

References:
[Wiesner 2000] Wiesner, J.; Hintz, M.; Altincicek, B.; Sanderbrand, S.; Weidemeyer, C.; Beck, E.; Jomaa, H. Plasmodium falciparum: Detection of the deoxyxylulose 5-phosphate reductoisomerase activity (2000), Exp. Parasitol., 96, 182-186.
[Argyrou 2004] Argyrou, A.; Blanchard, J.S. Kinetic and chemical mechanism of Mycobacterium tuberculosis 1-deoxy-D-xylulose-5-phosphate isomeroreductase (2004), Biochemistry, 43, 4375-4384.
[Henriksson 2006] Henriksson, L.M.; Bjoerkelid, C.; Mowbray, S.L.; Unge, T. The 1.9 A resolution structure of Mycobacterium tuberculosis 1-deoxy-D-xylulose 5-phosphate reductoisomerase, a potential drug target (2006), Acta Crystallogr. Sect. D, D62, 807-813.
[Dhiman 2005] Dhiman, R.K.; Schaeffer, M.L.; Bailey, A.M.; Testa, C.A.; Scherman, H.; Crick, D.C. 1-Deoxy-D-xylulose 5-phosphate reductoisomerase (IspC) from Mycobacterium tuberculosis: towards understanding mycobacterial resistance to fosmidomycin (2005), J. Bacteriol., 187, 8395-8402.
[Singh 2006] Singh, N.; Cheve, G.; Avery, M.A.; McCurdy, C.R. Comparative protein modeling of 1-deoxy-D-xylulose-5-phosphate reductoisomerase enzyme from Plasmodium falciparum: a potential target for antimalarial drug discovery (2006), J. Chem. Inf. Model., 46, 1360-1370.
[Tahar 2007] Tahar, R.; Basco, L.K. Molecular epidemiology of malaria in Cameroon. XXV. In vitro activity of fosmidomycin and its derivatives against fresh clinical isolates of Plasmodium falciparum and sequence analysis of 1-deoxy-D-xylulose 5-phosphate reductoisomerase (2007), Am. J. Trop. Med. Hyg., 77, 214-220.
[Henriksson 2007] Henriksson, L.M.; Unge, T.; Carlsson, J.; Aqvist, J.; Mowbray, S.L.; Jones, T.A. Structures of Mycobacterium tuberculosis 1-deoxy-D-xylulose-5-phosphate reductoisomerase provide new insights into catalysis (2007), J. Biol. Chem., 282, 19905-19916.
[Giessmann 2008] Giessmann, D.; Heidler, P.; Haemers, T.; Van Calenbergh, S.; Reichenberg, A.; Jomaa, H.; Weidemeyer, C.; Sanderbrand, S.; Wiesner, J.; Link, A. Towards new antimalarial drugs: synthesis of non-hydrolyzable phosphate mimics as feed for a predictive QSAR study on 1-deoxy-D-xylulose-5-phosphate reductoisomerase inhibitors (2008), Chem. Biodivers., 5, 643-656.
[Lauw 2008] Lauw, S.; Illarionova, V.; Bacher, A.; Rohdich, F.; Eisenreich, W. Biosynthesis of isoprenoids: studies on the mechanism of 2C-methyl-D-erythritol-4-phosphate synthase (2008), FEBS J., 275, 4060-4073.
[Umeda 2010] Umeda, T.; Tanaka, N.; Kusakabe, Y.; Nakanishi, M.; Kitade, Y.; Nakamura, K.T. Crystallization and preliminary X-ray crystallographic study of 1-deoxy-D-xylulose 5-phosphate reductoisomerase from Plasmodium falciparum (2010), Acta Crystallogr. Sect. F, 66, 330-332.
[Goble 2010] Goble, J.L.; Adendorff, M.R.; de Beer, T.A.; Stephens, L.L.; Blatch, G.L. The malarial drug target Plasmodium falciparum 1-deoxy-D-xylulose-5-phosphate reductoisomerase (PfDXR): development of a 3-D model for identification of novel, structural and functional features and for inhibitor screening (2010), Protein Pept. Lett., 17, 109-120.
[Xue 2013] Xue, J.; Diao, J.; Cai, G.; Deng, L.; Zheng, B.; Yao, Y.; Song, Y. Antimalarial and structural studies of pyridine-containing inhibitors of 1-deoxyxylulose-5-phosphate reductoisomerase (2013), ACS Med. Chem. Lett., 4, 278-282.
[Liu 2012] Liu, J.; Murkin, A.S. Pre-steady-state kinetic analysis of 1-deoxy-D-xylulose-5-phosphate reductoisomerase from Mycobacterium tuberculosis reveals partially rate-limiting product release by parallel pathways (2012), Biochemistry, 51, 5307-5319.
[Kholodar 2013] Kholodar, S.A.; Murkin, A.S. DXP reductoisomerase: reaction of the substrate in pieces reveals a catalytic role for the nonreacting phosphodianion group (2013), Biochemistry, 52, 2302-2308.
[Bodill 2013] Bodill, T.; Conibear, A.C.; Mutorwa, M.K.; Goble, J.L.; Blatch, G.L.; Lobb, K.A.; Klein, R.; Kaye, P.T. Exploring DOXP-reductoisomerase binding limits using phosphonated N-aryl and N-heteroarylcarboxamides as DXR inhibitors (2013), Bioorg. Med. Chem., 21, 4332-4341.
[Humnabadkar 2011] Humnabadkar, V.; Jha, R.K.; Ghatnekar, N.; De Sousa, S.M. A high-throughput screening assay for simultaneous selection of inhibitors of Mycobacterium tuberculosis 1-deoxy-D-xylulose-5-phosphate synthase (Dxs) or 1-deoxy-D-xylulose 5-phosphate reductoisomerase (Dxr) (2011), J. Biomol. Screen., 16, 303-312.
[Andaloussi 2011] Andaloussi, M.; Henriksson, L.M.; Wieckowska, A.; Lindh, M.; Bjoerkelid, C.; Larsson, A.M.; Suresh, S.; Iyer, H.; Srinivasa, B.R.; Bergfors, T.; Unge, T.; Mowbray, S.L.; Larhed, M.; Jones, T.A.; Karlen, A. Design, synthesis, and X-ray crystallographic studies of alpha-aryl substituted fosmidomycin analogues as inhibitors of Mycobacterium tuberculosis 1-deoxy-D-xylulose 5-phosphate reductoisomerase (2011), J. Med. Chem., 54, 4964-4976.
[Kholodar 2014] Kholodar, S.A.; Tombline, G.; Liu, J.; Tan, Z.; Allen, C.L.; Gulick, A.M.; Murkin, A.S. Alteration of the flexible loop in 1-deoxy-D-xylulose-5-phosphate reductoisomerase boosts enthalpy-driven inhibition by fosmidomycin (2014), Biochemistry, 53, 3423-3431.
[San Jose 2013] San Jose, G.; Jackson, E.R.; Uh, E.; Johny, C.; Haymond, A.; Lundberg, L.; Pinkham, C.; Kehn-Hall, K.; Boshoff, H.I.; Couch, R.D.; Dowd, C.S. Design of potential bisubstrate inhibitors against Mycobacterium tuberculosis (Mtb) 1-deoxy-D-xylulose 5-phosphate reductoisomerase (Dxr) - evidence of a novel binding mode (2013), MedChemComm, 4, 1099-1104.
[Haymond 2018] Haymond, A.; Dowdy, T.; Johny, C.; Johnson, C.; Ball, H.; Dailey, A.; Schweibenz, B.; Villarroel, K.; Young, R.; Mantooth, C.J.; Patel, T.; Bases, J.; Dowd, C.S.; Couch, R.D. A high-throughput screening campaign to identify inhibitors of DXP reductoisomerase (IspC) and MEP cytidylyltransferase (IspD) (2018), Anal. Biochem., 542, 63-75 .
[Kesharwani 2021] Kesharwani, S.; Sundriyal, S. Non-hydroxamate inhibitors of 1-deoxy-D-xylulose 5-phosphate reductoisomerase (DXR) a critical review and future perspective (2021), Eur. J. Med. Chem., 213, 113055 .
[Sharma 2020] Sharma, D.; Dada, R.; Tejavath, K.; Rai, P.; Soni, R.; Yaragorla, S.; Bhatt, T. A paradigm towards the antimalarial quest in silico identification and biological evaluation of novel inhibitors targeting 1-deoxy-D-xylulose-5-phosphate reductoisomerase (2020), J. Biomol. Struct. Dyn., 38, 295-301 .
[Wadood 2017] Wadood, A.; Ghufran, M.; Hassan, S.; Khan, H.; Azam, S.; Rashid, U. In silico identification of promiscuous scaffolds as potential inhibitors of 1-deoxy-D-xylulose 5-phosphate reductoisomerase for treatment of falciparum malaria (2017), Pharm. Biol., 55, 19-32 .